EC 2.4.1.33: mannuronan synthase (BRENDA)
Synonyms: mannuronosyl transferase, synthase, alginate
KEGG pathways: Fructose and mannose metabolism
MetaCyc pathways: alginate biosynthesis I (algal); alginate biosynthesis II (bacterial)
BRENDA pathways: alginate biosynthesis

Protein:
- Pseudomonas aeruginosa [Remminghorst 2006]
- marine brown alga; Fucus gardneri [Lin 1966]

Natural substrates and products:
- GDP-D-mannuronate + (alginate)n => GDP + (alginate)n+1; Fucus gardneri [Lin 1966]

Substrates and products:
- alpha-D-glucuronate 1-phosphate + (alginate)n -> phosphate + ? (25% of activity with GDP-D-mannuronate); Fucus gardneri [Lin 1966]
- alpha-D-mannuronate 1-phosphate + (alginate)n -> phosphate + (alginate)n+1 (25% of activity with GDP-D-mannuronate); Fucus gardneri [Lin 1966]
- GDP-D-mannuronate + (alginate)n -> GDP + (alginate)n+1 (cytoplasmic membrane with a periplasmic C terminus); Pseudomonas aeruginosa [Remminghorst 2006]

Metals and ions:
- MnCl2 (no essential requirement, at 0.25 mM: 15% increase of activity, inhibition above 0.75 mM); Fucus gardneri [Lin 1966]

Activators (+):
- GTP, UTP, CTP, TTP, a mixture of NAD+ and NADP+ have no significant effect; Fucus gardneri [Lin 1966]
- 5'-GMP (slight stimulation); Fucus gardneri [Lin 1966]
- GDP (0.3 mM: 15% stimulation); Fucus gardneri [Lin 1966]

Inhibitors (-):
- ATP (5% inhibition); Fucus gardneri [Lin 1966]
- MnCl2 (at 0.25 mM: 15% increase of activity, above 0.75 mM: 80% inhibition); Fucus gardneri [Lin 1966]

Source tissue:
- thallus; Fucus gardneri [Lin 1966]

pH optimum:
- 6.5-7; Fucus gardneri [Lin 1966]

pH range:
- 5.6-8.5 (65% of maximal activity at pH 5.6 and pH 8.5); Fucus gardneri [Lin 1966]

Temperature optimum:
- 36 °C; Fucus gardneri [Lin 1966]

Thermal stability:
- 10 °C (15 min, 23% remaining activity); Fucus gardneri [Lin 1966]
- 36 °C (15 min, 72% remaining activity); Fucus gardneri [Lin 1966]
- 45 °C (15 min, 60% remaining activity); Fucus gardneri [Lin 1966]

Storage:
- -15°C, 3 days, 80% remaining activity; Fucus gardneri [Lin 1966]
- 0-4°C, unstable; Fucus gardneri [Lin 1966]

Purification:
- partial; Fucus gardneri [Lin 1966]

References:
[Lin 1966] Lin, T.Y.; Hassid, W.Z. Pathway of alginic acid synthesis in the marine brown alga, Fucus gardneri Silva (1966), J. Biol. Chem., 241, 5284-5297.
[Remminghorst 2006] Remminghorst, U.; Rehm, B.H. In vitro alginate polymerization and the functional role of Alg8 in alginate production by Pseudomonas aeruginosa (2006), Appl. Environ. Microbiol., 72, 298-305.